FNDC11 (Homo sapiens): relations recorded in Comparative Toxicogenomics Database
Pathway Commons computed the links between genes from records about chemicals. Many just mean that two genes share a chemical or a treatment in the cited papers.

FNDC11 has its expression controlled by NOG [PMID 27188386].
FNDC11 has its state changed by ABCC1 [PMID 12018890, 23052202, 26598702]; AQP7 [PMID 11972053, 32406909]; AQP9 [PMID 11972053, 15336539, 16968895, 19100828, 19341753, 23563754 and 3 more]; AS3MT [PMID 28537708, 32406909]; CSF3 [PMID 22940758, 26598702]; CTSL [PMID 23968587, 32406909]; GSTO1 [PMID 16930657, 32406909]; PNP [PMID 12928150, 19248796, 32406909]; SLC2A1 [PMID 17064664, 26598702]; SLCO1B1 [PMID 16479312, 32406909].
FNDC11 is affected by 17beta-estradiol [PMID 23019147]; Arsenic Trioxide [PMID 26598702]; BKM120 [PMID 36139627]; Copper [PMID 24690739]; N-methyl-4-phenylpyridinium [PMID 24810058]; acrylamide [PMID 32763439]; arsenite(3-) [PMID 32406909]; benzo[a]pyrene [PMID 27901495]; bisphenol A [PMID 31601247]; butanal [PMID 26079696]; copper(II) sulfate [PMID 19549813]; diazinon [PMID 22964155]; diethylstilbestrol [PMID 19371625]; disulfiram [PMID 24690739]; dorsomorphin [PMID 27188386]; phenylmercury acetate [PMID 26272509, 27188386]; propanal [PMID 26079696]; sotorasib [PMID 36139627]; thimerosal [PMID 27188386]; trametinib [PMID 36139627]; trichostatin A [PMID 24935251]; valproic acid [PMID 23179753, 25979313, 26272509, 27188386, 29154799].
FNDC11 is in a complex with G3BP1.